AMP biosynthesis via de novo pathway in Rhodospirillum rubrum (strain ATCC 11170 / ATH 1.1.1 / DSM 467 / LMG 4362 / NCIMB 8255 / S1)

Class: Purine metabolism

Sub-pathway: AMP from IMP
Step 1 of 2: Adenylosuccinate synthetase, gene purA (Rru_A1106), UniProt Q2RVD8, EC 6.3.4.4
  IMP + L-aspartate + GTP = N(6)-(1,2-dicarboxyethyl)-AMP + GDP + phosphate + 2 H(+) [RHEA:15753]
  Cofactors: Mg(2+)
  Location: Cytoplasm
  Evidence for the pathway: by sequence model
